PPFIBP2 (Homo sapiens): relations recorded in Comparative Toxicogenomics Database
This database curates links between chemicals and genes. Its gene-to-gene pairs are inferred by rule, often only because both genes are linked to the same chemical, so the cited papers may not show a direct effect.

PPFIBP2 has its expression controlled by NOG [PMID 27188386]; TGFB1 [PMID 30165855].
PPFIBP2 is affected by 17beta-estradiol [PMID 17404688, 23019147, 30165855, 31614463]; 17beta-hydroxy-5alpha-androstan-3-one [PMID 29581250]; 3-Nitrobenzanthrone [PMID 34036453]; Arsenic [PMID 25304211, 32525701]; CGP 52608 [PMID 28238834]; FR900359 [PMID 37730182]; N(alpha)-methyl-L-tryptophan [PMID 31054353]; aflatoxin B1 [PMID 19770486, 27153756]; all-trans-retinoic acid [PMID 21934132, 23724009]; benzo[a]pyrene [PMID 20064835, 27901495, 30157460]; beta-naphthoflavone [PMID 32858204]; bis(2-ethylhexyl) phthalate [PMID 31163220]; bisphenol A [PMID 31601247]; caffeine [PMID 35688186]; calcitriol [PMID 21592394]; cisplatin [PMID 27392435]; copper(II) sulfate [PMID 19549813]; cyclosporin A [PMID 20106945, 25562108]; dorsomorphin [PMID 27188386]; doxorubicin [PMID 29803840]; fulvestrant [PMID 31601247]; lead(0) [PMID 19921347]; phenylmercury acetate [PMID 26272509, 27188386]; progesterone [PMID 17404688]; quercetin [PMID 21632981].
PPFIBP2 is affected by silicon dioxide [PMID 25895662]; sodium arsenite [PMID 22714537]; sodium dodecyl sulfate [PMID 31734321]; sunitinib [PMID 31533062]; testosterone [PMID 21592394]; thapsigargin [PMID 22378314]; trichostatin A [PMID 24935251]; valproic acid [PMID 23527032, 25979313, 28001369].
PPFIBP2 is in a complex with RORA.